4 reactions in ModelSEED biochemistry, ordered through shared intermediates.

1. rxn04863 | linoleate:oxygen 9-oxidoreductase | O2 + Linoleate => 9(S)-HPOD | EC 1.13.11.58
2. rxn16545 | (8E)-9-[(1E,3E)-nona-1,3-dien-1-yloxy]non-8-enoate synthase | 9(S)-HPOD => H2O + Colneleate | EC 4.2.1.121
3. rxn07654 | R07864 | O2 + Linolenate => 9(S)-HPOT | EC 1.13.11.-, 1.13.11.12, 1.13.11.58
4. rxn07657 | (8E)-9-[(1E,3Z,6Z)-nona-1,3,6-trien-1-yloxy]non-8-enoate synthase | 9(S)-HPOT => H2O + Colnelenic acid | EC 4.2.1.121

The MetaCyc pathway above is divinyl ether biosynthesis I.
Classes: Divinyl Ether Biosynthesis; Fatty Acid Derivative Biosynthesis; Metabolic Clusters; Secondary Metabolite Biosynthesis
Contained in: superpathway of lipoxygenase